Pathway: 5-methoxycarbonylmethyl-2-thiouridine-tRNA biosynthesis
Organism: Drosophila ananassae (Fruit fly)

Class: tRNA modification

Member: Cytoplasmic tRNA 2-thiolation protein 1, gene GF12710, UniProt B3MI77, EC 2.7.7.-
  Location: Cytoplasm
  Function: Plays a central role in 2-thiolation of mcm(5)S(2)U at tRNA wobble positions of tRNA(Lys), tRNA(Glu) and tRNA(Gln). Directly binds tRNAs and probably acts by catalyzing adenylation of tRNAs, an intermediate required for 2-thiolation. It is unclear whether it acts as a sulfurtransferase that transfers sulfur from thiocarboxylated URM1 onto the uridine of tRNAs at wobble position.
  Evidence for the pathway: by sequence model
Member: Cytoplasmic tRNA 2-thiolation protein 2, gene GF15629, UniProt B3MN57
  Location: Cytoplasm
  Function: Plays a central role in 2-thiolation of mcm(5)S(2)U at tRNA wobble positions of tRNA(Lys), tRNA(Glu) and tRNA(Gln). May act by forming a heterodimer with NCS6/CTU1 that ligates sulfur from thiocarboxylated URM1 onto the uridine of tRNAs at wobble position.
  Evidence for the pathway: by sequence model
Member: Adenylyltransferase and sulfurtransferase MOCS3, gene Uba4, UniProt B3MLX7, EC 2.7.7.80, 2.8.1.11
  [molybdopterin-synthase sulfur-carrier protein]-C-terminal Gly-Gly + ATP + H(+) = [molybdopterin-synthase sulfur-carrier protein]-C-terminal Gly-Gly-AMP + diphosphate [RHEA:43616]
  [molybdopterin-synthase sulfur-carrier protein]-C-terminal Gly-Gly-AMP + S-sulfanyl-L-cysteinyl-[cysteine desulfurase] + AH2 = [molybdopterin-synthase sulfur-carrier protein]-C-terminal-Gly-aminoethanethioate + L-cysteinyl-[cysteine desulfurase] + A + AMP + 2 H(+) [RHEA:48612]
  Cofactors: Zn(2+)
  Location: Cytoplasm, cytosol
  Evidence for the pathway: by sequence model
Member: Ubiquitin-related modifier 1 homolog, gene Urm1, UniProt B3M611
  Location: Cytoplasm
  Function: Acts as a sulfur carrier required for 2-thiolation of mcm(5)S(2)U at tRNA wobble positions of cytosolic tRNA(Lys), tRNA(Glu) and tRNA(Gln). Serves as sulfur donor in tRNA 2-thiolation reaction by being thiocarboxylated (-COSH) at its C-terminus by MOCS3. The sulfur is then transferred to tRNA to form 2-thiolation of mcm(5)S(2)U. Also acts as a ubiquitin-like protein (UBL) that is covalently conjugated via an isopeptide bond to lysine residues of target proteins such as Prx2/Jafrac1, Ciao1, Eip71CD and GILT1. The thiocarboxylated form serves as substrate for conjugation and oxidative stress specifically induces the formation of UBL-protein conjugates.
  Evidence for the pathway: by sequence model
